Subunit: DECR2
Organism: Homo sapiens

Complexes listed under this subunit:
- DECR2 x4 [PDB; PDB:4fc6, PDB:4fc7]